Organism: Saccharomyces cerevisiae S288C
Assembly: Heterododecamer

Components:
- FAS1 (Fatty acid synthase subunit beta, UniProt P07149), 6 copies
- FAS2 (Fatty acid synthase subunit alpha, UniProt P19097), 6 copies

EC: 2.3.1.86, 2.3.1.41, 1.1.1.100, 2.3.1.38, 2.3.1.39, 4.2.1.59, 1.3.1.9, 3.1.2.14
PDB structures: 2uv8, 2vkz, 3hmj, 2pff, 8psj, 6jsh, 8psg, 6ta1, 8psf, 8ps8, 8prw, 8ps9, 8prv, 8psk, 8psl, 8psm, 8psa, 6ql6, 6wc7, 8psp, 8ps1, 8ps2, 6jsi, 6ql9
EMDB maps: EMD-9881, EMD-17848, EMD-17852, EMD-10420, EMD-9882, EMD-17853, EMD-17847, EMD-17839, EMD-17846, EMD-17840, EMD-17854, EMD-17855, EMD-17856, EMD-21602, EMD-17859, EMD-17842, EMD-17843, EMD-4578, EMD-17851
Evidence: physical interaction evidence used in manual assertion (ECO:0000353); intact:EBI-1537343
References: PMID 16950653, PMID 1631160

Complex: Fatty-acyl-CoA synthase
Complex Portal accession: CPX-1162
Also called: FAS; Fatty acid synthase complex; holo-[acyl-carrier-protein] synthase complex; acyl-CoA:malonyl-CoA C-acyltransferase (decarboxylating, oxoacyl- and enoyl- reducing)

Catalyzes the formation of long-chain fatty acids from acetyl-CoA, malonyl-CoA and NADPH. Consists of a multifunctional enzyme composed of two non-identical alpha and beta subunits which are organized in an alpha6beta6 complex with 6 sites of fatty acid synthesis. The alpha subunit, FAS2, contains domains for acyl carrier protein, 3-oxoacyl-[acyl-carrier-protein] reductase, and 3-oxoacyl-[acyl-carrier-protein] synthase. The beta subunit, FAS 1, contains domains for [acyl-carrier-protein] acetyltransferase and malonyltransferase, S-acyl fatty acid synthase thioesterase, enoyl-[acyl-carrier-protein] reductase, and 3-hydroxypalmitoyl-[acyl-carrier-protein] dehydratase.

Properties: M.W. = 2.4 E6 kDa. Stokes radius = 108 A. Electron microscopy suggests that three protomeric units of alpha2beta2 are arranged head-to-tail to form a ring structure. Each of the six fatty acid synthesizing centres are composed of two complementary half-alpha subunits and a beta subunit. The heterododecameric complex is composed of a symmetrical alpha hexamer and two C3-symmetrical trimers.

Gene Ontology: fatty acid synthase complex (GO:0005835); fatty-acyl-CoA synthase activity (GO:0004321); phosphopantetheine binding (GO:0031177); long-chain fatty acid biosynthetic process (GO:0042759); long-chain fatty acid biosynthetic process (GO:0042759)